ubiquinol-9 biosynthesis (late decarboxylation)

Organisms with evidence: Oryza sativa, Arabidopsis thaliana
Source: PlantCyc 17.0

Reaction steps:
1. all-trans-nonaprenyl pyrophosphate + 4-hydroxybenzoate => 4-hydroxy-3-nonaprenylbenzoate + pyrophosphate (EC 2.5.1.39; 2.5.1.39-RXN)
   enzyme: 4-hydroxybenzoate polyprenyl diphosphate transferase [Arabidopsis thaliana], encoded by PPT1 (AT4G23660); evidence: PMID 15604701. Note: Arabidopsis thaliana produces a ubiquinone-9, carrying a nine-isoprene tail. However, the enzyme that catalyzes the transfer of the prenyl side chain to the benzoquione frame is called 4-hydroxybenzoate nonaprenyltransferase, since it is not specific to a particular tail length. When expressed in a Saccharomyces cerevisiae strain defective in the 4-hydroxybenzoate polyprenyl diphosphate transferase COQ2, the protein encoded by the Arabidopsis thaliana PPT1 gene was shown to complement the mutation. The enzyme was shown to be catalyze the prenylation of a wide range of prenyl substrates ranging from geranyl pyrophosphate (C10) to CPDQT-22 (C50). The gene is predominantly expressed in the flower cluster. Inactivation of the gene in Arabidopsis thaliana resulted in the arrest of embryo development at an early stage of zygotic embryogenesis.
2. 4-hydroxy-3-nonaprenylbenzoate + dioxygen + NADPH + H+ => 3,4-dihydroxy-5-all-trans-nonaprenylbenzoate + H2O + NADP+ (EC 1.14.13; RXN-9278)
   no enzyme is linked to this step in the database
3. S-adenosyl-L-methionine + 3,4-dihydroxy-5-all-trans-nonaprenylbenzoate => H+ + 3-methoxy-4-hydroxy-5-all-trans-nonaprenylbenzoate + S-adenosyl-L-homocysteine (EC 2.1.1.114; RXN-9281)
   no enzyme is linked to this step in the database
4. H+ + 3-methoxy-4-hydroxy-5-all-trans-nonaprenylbenzoate => 2-methoxy-6-(all-trans-nonaprenyl)phenol + CO2 (EC 4.1.1; RXN-9284)
   no enzyme is linked to this step in the database
5. 2-methoxy-6-(all-trans-nonaprenyl)phenol + dioxygen + NADPH + H+ => 2-methoxy-6-all trans-nonaprenyl-1,4-benzoquinol + H2O + NADP+ (EC 1.14.13; RXN-9241)
   no enzyme is linked to this step in the database
6. S-adenosyl-L-methionine + 2-methoxy-6-all trans-nonaprenyl-1,4-benzoquinol => H+ + 6-methoxy-3-methyl-2-all-trans-nonaprenyl-1,4-benzoquinol + S-adenosyl-L-homocysteine (EC 2.1.1.201; RXN-9242)
   no enzyme is linked to this step in the database
7. 6-methoxy-3-methyl-2-all-trans-nonaprenyl-1,4-benzoquinol + dioxygen + a reduced two electron carrier => 3-demethylubiquinol-9 + H2O + an oxidized electron carrier (EC 1.14.99.60; RXN-9243)
   no enzyme is linked to this step in the database
8. S-adenosyl-L-methionine + 3-demethylubiquinol-9 => H+ + ubiquinol-9 + S-adenosyl-L-homocysteine (EC 2.1.1.64; 2.1.1.64-RXN)
   no enzyme is linked to this step in the database

Genes (1): PPT1

Identifier: PWY-5871
Pathway class: Ubiquinol Biosynthesis
Linked pathways: all-trans-nonaprenyl diphosphate -> plastoquinol-9 biosynthesis I
References: PMID 4378394, 4338233, 3710719, 12437513, 15784989, 17482885, 13673033, 3983092, 10768477

Summary:
General Information: In plants, the major prenylquinones are plastoquinone and ubiquinone. Although both prenylquinones share the structural feature of the trans-polyprenyl tail attached to a benzoquinone skeleton, their subcellular localization and biochemical roles are distinct. Ubiquinone exists in the inner membrane of the mitochondrion, and transfers electrons from the NADH dehydrogenase complex to the cytochrome b-c1 complex in the respiratory chain reaction (see aerobic respiration I (cytochrome c)). In addition to their function in electron transfer, both plasto- and ubiquinone, in reduced form, are involved in antioxidant activity [PMID 2352956, 7503545]. Although ubiquinone-9 is known to be synthesized in Arabidopsis very little is known concerning the different biosynthetic steps involved. The pathway presented here is based on a eukaryotic ubiquinone-9 biosynthesis pathway that has been studied in other organisms. General Background Ubiquinone (also known as coenzyme Q) is an isoprenoid quinone that functions as an electron carrier in membranes. In eukaryotes ubiquinone is found mostly within the inner mitochondrial membrane, where it functions in respiratory electron transport, transferring two electrons from either complex I (NADH dehydrogenase) or complex II (succinate-ubiquinone reductase) to complex III (bc1 complex). The quinone nucleus of ubiquinone is derived directly from 4-hydroxybenzoate, while the isoprenoid subunits of the polyisoprenoid tail are synthesized via the methylerythritol phosphate pathway I, which feeds isoprene units into the Polyprenyl Biosynthesis pathways. The number of isoprenoid subunits in the ubiquinone side chain vary in different species. For example, Saccharomyces cerevisiae S288c has 6 such subunits, Escherichia coli K12 has 8, rat and mouse have 9, and Homo sapiens has 10. The ubiquinones are often named according to the number of carbons in the side chain (e.g. ubi-30) or the number of isoprenoid subunits (e.g. Q-10). Following addition of the polyprenyl tail, the product (4-hydroxy-3-polyprenylbenzoate), is processed in three steps, namely decarboxylation, oxidation, and methylation. The prokaryotic and eukaryotic pathways differ in the order of these steps: in eukaryotes the compound is oxidized and methylated prior to decarboxylation; in prokaryotes the compound is first decarboxylated, followed by oxidation and methylation. The ubiquinone biosynthesis pathway has been elucidated primarily by the use of mutant strains that accumulate pathway intermediates; some of the enzymes in this pathway have not been biochemically characterized. About This Pathway ubiquinone-9 (Q-9) has been reported in different types of eukaryotic organisms. It is the only quinone found in many animals, including the common mammals mouse (Mus musculus) and rat (Rattus norvegicus), the fish Sander vitreus (walleye), the worm Caenorhabditis elegans [PMID 17482885], and certain insects, such as the house fly (Musca domestica) and the cabbage white butterfly Pieris rapae [PMID 13673033]. Q-9 is also synthesized by several fungal species. It has been found in the Basidiomycota species Puccinia coronata avenae f. sp. avenae, Pucciniastrum boehmeriae and Melampsora epitea, and the Ascomycota species Cyberlindnera jadinii [PMID 13673033] and Yarrowia lipolytica [PMID 3983092]. A recent study of the distribution of quinones in fungi belonging to the Eurotiales, Onygenales, and related genera, found that organisms belonging to the genus Thermoascus and Ascosphaera, as well as members of the Arthrodermataceae family, contain Q-9 [PMID 10768477]. In addition, Q-9 is found in plants, including Arabidopsis thaliana [PMID 12437513, 15784989] and in algae, including at least green algae (Cladophora) and brown algae [PMID 13673033]. For discussion of prokaryotic ubiquinone-9 biosynthesis, see the corresponding ubiquinone-9 biosynthesis (prokaryotic) pathway in MetaCyc.
